Pathway figure: Microgravity regulates cell proliferation and cell cycle via the CD117-Ras/cAMP-CREB pathway
Paper: Spaceflight/microgravity inhibits the proliferation of hematopoietic stem cells by decreasing Kit-Ras/cAMP-CREB pathway networks as evidenced by RNA-Seq assays. Peng Wang, et al. FASEB J. 2019 May;33(5):5903-5913. PMC6463920, F6
Possible Homo sapiens genes, matched automatically to the figure's text: MAP2K1, CDK1, PTPN2, DUSP1, DUSP2, ATF4, CCND1, CCND3, CCND2, E2F2
Possible Mus musculus genes, matched automatically to the figure's text: ras, Prkaca, Prkacb, Rap1b, Map2k1, Cdk1, Ptpn2, Dusp1, Dusp2, Atf4, Creb3, tp, Ccnd1, Ccnd3, Ccnd2, E2f2

Caption: Microgravity regulates cell proliferation and cell cycle via the CD117-Ras/cAMP-CREB pathway. A) The fragments per kilobase per million value of the changed genes downstream of the SCF-cKit pathway was normalized by column in the heatmap. B) Intracellular localization and interaction of SCF-cKit pathway genes. SCF, stem cell factor; RSK, ribosomal S6 kinase; +p, phosphorylation; −p, dephosphorylation. C) CREB-regulated cell cycle genes in the SCF-cKit pathway were validated by real-time PCR in vitro. µ-g, simulated microgravity; 1-g, normal gravity; Ground, ground control for spaceflight. **P < 0.01.
